Organism: Homo sapiens
Source: Ramilowski location, location

Members (3):
1. CD300LG, HGS, NDFIP2

Category: multivesicular body membrane